Chitin degradation in Yersinia pseudotuberculosis serotype O:3 (strain YPIII)

Class: Glycan degradation

Member: Chitooligosaccharide deacetylase, gene chbG (YPK_1148), UniProt B1JR86, EC 3.5.1.105
  N,N'-diacetylchitobiose + H2O = N-acetyl-beta-D-glucosaminyl-(1->4)-D-glucosamine + acetate [RHEA:27469]
  diacetylchitobiose-6'-phosphate + H2O = N'-monoacetylchitobiose-6'-phosphate + acetate [RHEA:35083]
  Cofactors: Mg(2+)
  Location: Cytoplasm
  Function: Involved in the degradation of chitin. ChbG is essential for growth on the acetylated chitooligosaccharides chitobiose and chitotriose but is dispensable for growth on cellobiose and chitosan dimer, the deacetylated form of chitobiose. Deacetylation of chitobiose-6-P and chitotriose-6-P is necessary for both the activation of the chb promoter by the regulatory protein ChbR and the hydrolysis of phosphorylated beta-glucosides by the phospho-beta-glucosidase ChbF. Catalyzes the removal of only one acetyl group from chitobiose-6-P to yield monoacetylchitobiose-6-P, the inducer of ChbR and the substrate of ChbF.
  Evidence for the pathway: by sequence model
